A human signalling or metabolic network element (an asterisk marks a variant)

[Definition]
PDGFR* -> GRB2 -> SOS -> RAS -> RAF -> MEK -> ERK

[Steps]
Step 1: PDGFR* (PDGFRA*) activates GRB2.
Step 2: GRB2 activates SOS (SOS1, SOS2).
Step 3: SOS activates RAS (HRAS, KRAS, NRAS).
Step 4: RAS activates RAF (ARAF, BRAF, RAF1).
Step 5: RAF activates MEK (MAP2K1, MAP2K2).
Step 6: MEK activates ERK (MAPK1, MAPK3).

[Variants]
5156v1 (PDGFR*)  PDGFRA amplification

[Genes]
PDGFRA; platelet derived growth factor receptor alpha (GeneID 5156)
GRB2; growth factor receptor bound protein 2 (GeneID 2885)
SOS1; SOS Ras/Rac guanine nucleotide exchange factor 1 (GeneID 6654)
SOS2; SOS Ras/Rho guanine nucleotide exchange factor 2 (GeneID 6655)
HRAS; HRas proto-oncogene, GTPase (GeneID 3265)
KRAS; KRAS proto-oncogene, GTPase (GeneID 3845)
NRAS; NRAS proto-oncogene, GTPase (GeneID 4893)
ARAF; A-Raf proto-oncogene, serine/threonine kinase (GeneID 369)
BRAF; B-Raf proto-oncogene, serine/threonine kinase (GeneID 673)
RAF1; Raf-1 proto-oncogene, serine/threonine kinase (GeneID 5894)
MAP2K1; mitogen-activated protein kinase kinase 1 (GeneID 5604)
MAP2K2; mitogen-activated protein kinase kinase 2 (GeneID 5605)
MAPK1; mitogen-activated protein kinase 1 (GeneID 5594)
MAPK3; mitogen-activated protein kinase 3 (GeneID 5595)

The network described above: Amplified PDGFR to RAS-ERK signaling pathway
KEGG network element N00018, Homo sapiens
Type: Variant

[Network maps]
Glioma (nt06273)
ERK signaling (cancer) (nt06210)

[Pathways]
Glioma (hsa05214)

[Diseases]
Glioma (H00042)

[References]
Westermark B. Platelet-derived growth factor in glioblastoma-driver or biomarker? Ups J Med Sci 119:298-305 (2014) doi:10.3109/03009734.2014.970304
Soni D et al. Genetics of glioblastoma multiforme: mitogenic signaling and cell cycle pathways converge. J Clin Neurosci 12:1-5 (2005) doi:10.1016/j.jocn.2004.04.001
Bansal K et al. Molecular biology of human gliomas. Technol Cancer Res Treat 5:185-94 (2006) doi:10.1177/153303460600500302
